mfap2 (ZFIN:ZDB-GENE-030131-6710)
GO-CAM causal activity model. Organism: Danio rerio.

Annotated activities:
- mfap2 acts causally upstream of or within embryonic eye morphogenesis [mutant phenotype: PMID 17937808]
- mfap2 acts causally upstream of or within blood vessel development [mutant phenotype: PMID 16469878]